Increase, Cell injury/death leads to N/A, Neurodegeneration
Key event relationship 364, AOP-Wiki
Upstream event: Increase, Cell injury/death
Downstream event: N/A, Neurodegeneration

Taxa (evidence): rat (high), mouse (high), Macaca fascicularis (high), human (low)
Life stages: Adult (high)
Sex: Unspecific (high)

Part of:
- Binding of agonists to ionotropic glutamate receptors in adult brain causes excitotoxicity that mediates neuronal cell death, contributing to learning and memory impairment. (AOP 48)
- Acetylcholinesterase Inhibition Leading to Neurodegeneration (AOP 281)

Description:
Cell death of neurons directly causes neurodegeneration characterized by abnormal neuronal loss (Przedborski et al., 2003). While the upstream event is unspecific as to the type of cell affected, neurodegeneration is caused by cell death in neurons specifically.

Evidence collection:
As it pertains to AOP 281, evidence was collected in multiple ways: literature searches of external databases, review of related KEs and KERS in the AOPWiki, and consultation with experts. Extensive literature searches were conducted in Scopus, Pubmed, and Google Scholar using keywords applicable to each KE, with an initial focus on zebrafish data to then focusing on rat data. Related KEs and KERs in the AOPWiki were also reviewed for relevant evidence and their sources. The “snowball method” was used to find additional articles, i.e., relevant citations within an article were obtained if they provided additional evidence. EndNote reference managing software was used to store results from the literature searches and when possible, a pdf of the manuscript was attached to each record. Papers were reviewed and categorized by whether they contained data to support one or more parts of the AOP. An Excel spreadsheet was used to record reviewed papers and any information worth noting.

Biological plausibility:
There is well established mechanistic understanding supporting the relationship between these two KEs.
Neurodegeneration in the strict sense of the word, is referring to any pathological condition primarily affecting brain cell populations (Przedborski et al., 2003). At the histopathological level, neurodegenerative conditions are described by neuronal death and reactive gliosis (Przedborski et al., 2003).

Empirical evidence:
Include consideration of temporal concordance here
Evidence applicable to domoic acid (DomA):
-
Acute brain damage induced by DomA is characterized by neurodegenerative changes consisting of neuronal shrinkage, vacuolization of the cytoplasm, cell drop out, edema, microvacuolation of the neuropil and hydropic cytoplasmic swelling of resident astrocytes (reviewed in Pulido et al., 2008). These histopathological changes can be identified within structures of the limbic system, in hippocampus, in the CA3, CA4 or hilus of the dentate gyrus (DG) (reviewed in Pulido et al., 2008). Other brain areas known to be affected by DomA include: the olfactory bulb, the piriform and entorhinal cortices, the lateral septum, the subiculum, the arcuate nucleus and several amygdaloid nuclei. The area postrema is another target for DomA toxicity as it has been identified in both rodents and non-human primates, providing a possible explanation of emetic symptoms (nausea, retching, and/or vomiting) induced by DomA. There has been an effort to map and create a 3-D reconstruction of DomA-induced neurodegeneration in the mouse brain demonstrating that the affected areas include the olfactory bulb, septal areas and the limbic system (Colman et al., 2005; Barlow et al., 2004).
-
Female Sprague-Dawley rats dosed once intraperitoneally (i.p.) with 0, 1, 2, 4, or 7.5 DomA mg /kg of body weight were euthanized after 24 h and their nervous system was examined for microscopic alterations revealing neuronal degeneration and vacuolation of the neurophil in the limbic and the olfactory systems (Tryphonas et al., 1990).
-
The mean of TUNEL positive cells in the hippocampus was increased (6-fold) in mice injected i.p. at a dose of 2 DomA mg/kg once a day for 3 weeks (Lu et al., 2012). However, the same treatment protocol did not cause any neurodegeneration (Lu et al., 2012). In contrast, when the same treatment was prolonged for one more week (total 4 weeks), the mean values of NeuN-positive cells in the hippocampal CA1 sections of DomA-treated cells decreased by 3 fold compared to controls (Lu et al., 2012). This study showed that the incidence of upstream KE (cell death) was higher than the incidence of downstream KE (neurodegeneration) and that upstream KE (cell death) preceded downstream KE (neurodegeneration).
- The bcl-2 and bax mRNA levels in the hippocampus were significantly increased at 16 h and gradually decreased at 24 h following the administration of DomA (0.75 mg/kg body weight) in adult rats. In situ hybridization analysis revealed complete loss of bcl-2, bax, and caspase-3 mRNA at 24 h after DA administration in the region of the hippocampus, whereas neurodegeneration by Nissl staining was detected at the same time point but was more pronounced after 5 days (Ananth et al., 2001). This study showed that both KEs occurred after exposure to the same dose of DomA and that the upstream KE (cell death) occurred earlier than the downstream KE (neurodegeneration).
- Adult rats received i.p. injections with DomA 1.0 mg/kg/h until animals exhibited first motor seizures. After a week of recovery, aggressive behaviors and motor seizures of the animals had been monitored for 3h twice a week. After 12 weeks, animals were euthanized and brains were examined for indications of cell loss by using thionine (Nissl) staining, which highlights the cell bodies of all living neurons. In piriform cortex a reduced cell density was noted in the medial layer 3 (1.3-1.8 fold decrease compared to controls), an area that shows also prominent amino cupric staining (stain that assesses neuronal damage) (Tiedeken and Ramsdell, 2013a). The same research group reported that by following the above experimental procedure but sacrificing the rats 7 days after DomA-induced seizures intense and widespread silver reaction product in the olfactory bulb occurred, whereas minor or no evident damage was found in the hippocampus (Tiedeken et al., 2013b).
- Intraperitoneal injection of DomA 0.5 mg/kg to adult C57BL/6 male mice resulted in loss of 32% and 30% of Nissl-stained neurons in hilus and CA1 pyramidal layer of the hippocampus, respectively, compared to control mice 7 d after the administration (Antequera et al., 2012).
- The severity and extent of hippocampal neuronal degeneration varied significantly depending on the dose of DomA (1 μM to 1 mM) that was tested after microinjection to adult male Sprague Dawley rats (Qiu and Currás-Collazo, 2006). In rats dosed with 1 mM DomA and sacrificed after 24 h, histopathological analysis using toluidine blue staining revealed extensive neuronal damage throughout the ipsilateral hippocampal structure. Shrunken, disorganized and densely stained neurons of irregular shape were identified throughout CA1, CA2, CA3 pyramidal layer as well as the dentate gyrus hilus and granule cells layer. For the 100 μM group animals, CA1 neuronal changes were less prominent, whereas 10 μM and 1 μM DomA did not produced any resolvable histopathological changes (Qiu and Currás-Collazo, 2006).
- Adult male rats treated with 2 mg/kg DomA i.p. were sacrificed after 3 d and showed that the silver stain used to assess neurodegeneration clearly distinguished treated from control animals, whereas a number of other markers failed to do so (Scallet et al., 2005). The same results were found after even longer exposure times (7 d) to DomA (Appel et al., 1997).
- Male Wistar rats were given a single i.v. injection of DA (0.75 mg/kg) in the right external jugular vein and brain sections were stained with Nissl stain at 5 d after DomA administration. Histopathological analysis revealed a large number of darkly stained shrunken neurons in the hippocampus (Ananth et al., 2003). However, complete absence of hippocampal neurons was observed in CA1 and CA3 regions in DomA treated animals at 3 months after DomA administration (Ananth et al., 2003).
- In 2-3 week old hippocampal slice cultures, derived from 7 day old rat pups, DomA (0.1-100 µM) was added to the culture medium and neurodegeneration in the fascia dentata (FD), CA3 and CA1 hippocampal subfields was measured. The CA1 region appeared to be most sensitive to DomA, with an EC50 value of 6 µM DomA after estimating the PI-uptake at 72 h (Jakobsen et al., 2002).
- Cynomolgus monkeys were given i.v. a range of DomA doses from 0.25 to 4.0 mg/kg. Silver staining of brain sections revealed that doses in the range of 0.5-1.0 mg/kg produced a small area of silver grains restricted to axons of the hippocampal CA2 stratum lucidum, whereas higher concentrations produced degenerating axons and cell bodies (Slikker et al., 1998). The same research group treated i.v. adult monkeys with DomA at one of a range of doses from 0.25 to 4 mg/kg. After a week, silver staining demonstrated degenerating axons and cell bodies that was mild and restricted to CA2 stratum lucidum at a lower doses (0.5 to 1.0 DomA mg/kg). Doses of more than 1.0 mg/kg caused widespread damage to pyramidal neurons and axon terminals of CA4, CA3, CA2, CA1, and subiculum subfields of the hippocampus. However, when DomA was orally administered to cynomolgus monkeys at doses of 0.5 mg/kg for 15 days and then at 0.75 mg/kg for another 15 days no histopathoogical changes in the brain were detected (Truelove et al., 1997).
- In humans, autopsy of individuals intoxicated by DomA revealed brain damage characterized by neuronal necrosis and in the hippocampus and the amygdaloid nucleus (Pulido, 2008). The thalamus and subfrontal cortex were damaged only in some patients suffering from Amnesic Shellfish Poisoning (ASP). The detailed examination of one patient intoxicated by DomA revealed complete neuronal loss in the CA1, CA3 and CA4 regions, whereas moderate loss was seen in the CA2 region (Cendes et al., 1995). Non-severe neuronal loss was detected in amygdale, overlying cortex, the dorsal and ventral septal nuclei, the secondary olfactory areas, and the nucleus accumbens (Cendes et al., 1995).
Stressor | Experimental Model | Tested concentrations | Exposure route | Exposure duration | Cell death (KE up) (measurements, quantitative if available) | Neurodegeneration (KE down) (measurements, quantitative if available) | References | Temporal Relationship | Dose-response relationship | Incidence | Comments
DomA | Female Sprague-Dawley rats | 0, 1, 2, 4, or 7.5 DomA mg /kg | intraperitoneally (i.p.) | Euthanized after 24 h | | Neuronal degeneration and vacuolation of the neuropil in the limbic and the olfactory systems | Tryphonas et al., 1990 | | | |
DomA | 16-month-old male ICR mice | 2 mg/kg | Intraperitoneally (i.p.) | Once a day for 3 or 4 weeks | The mean of TUNEL positive cells in the hippocampus was increased (6 fold). The levels of bcl-2, procaspase-3 and procaspase-12 were significantly decreased and the activation of caspase-3 and caspase-12 in the mouse hippocampus were increased. | The mean OD of NeuN immunoreactivity in the hippocampus of mice decreased (3 fold) indicating significant neuron loss by apoptosis, which is one of the pathological hallmarks of neurodegeneration | Lu et al., 2012 | Upstream KE (cell death) precedes downstream KE (neurodegeneration) | Same dose | Incidence of upstream KE (cell death) is higher than the incidence of downsteam KE (neurodegeneration) | Mice treated with DomA once a day for 3 weeks showed that apoptosis was increased. However, the same treatment protocol did not cause any neurodegeneration. In contrast, when the same treatment was prolonged for one more week (total 4 weeks) induced marked neuron loss.
DomA | Adult rats | 0.75 mg/kg | intravenously (i.v.) | Euthanized after 2, 5, 14, or 21 days | The bcl-2 and bax mRNA levels in the hippocampus were significantly increased at 16 h and gradually decreased at 24 h following the administration of DomA. In situ hybridization analysis revealed complete loss of bcl-2, bax, and caspase-3 mRNA at 24 h after DomA administration in the region of hippocampus. | Neurodegeneration by Nissl staining was detected at the same time point but was reported to be more pronounced after 5 days | Ananth et al., 2001 | Upstream KE (cell death) occurs earlier that downstream KE (neurodegeneration). | Same dose | |
DomA | Adult rats | 1.0 mg/kg/h until animals exhibited first motor seizures | i.p. | Euthanized after 12 weeks | | In piriform cortex a reduced cell density was noted in the medial layer 3 (1.3-1.8 fold decrease compared to controls), an area that showed also prominent amino cupric staining (stain that assesses neuronal damage). | Tiedeken and Ramsdell, 2013a | | | |
DomA | Adult rats | 1.0 mg/kg/h until animals exhibited first motor seizures | i.p. | Euthanized after 1 week | | Intense and widespread silver reaction product in the olfactory bulb, whereas minor or no evident damage was found in hippocampus. | Tiedeken et al., 2013b | | | |
DomA | Adult C57BL/6 male mice | 0.5 mg/kg | i.p. | Euthanized after 1 week | | DomA treatment resulted in the loss of 32% and 30% of Nissl-stained neurons in hilus and CA1 pyramidal layer of the hippocampus, respectively, compared to control mice. | Antequera et al., 2012 | | | |
DomA | Adult male Sprague Dawley rats | 1 μM to 1 mM | microinjection | Euthanized after 24 h | | In rats dosed with 1 mM DomA and sacrificed after 24 h, histopathological analysis using toluidine blue staining revealed extensive neuronal damage throughout the ipsilateral hippocampal structure. Shrunken, disorganized and densely stained neurons of irregular shape were identified throughout CA1, CA2, CA3 pyramidal layer as well as the dentate gyrus hilus and granule cells layer. For the 100 μM group animals, CA1 neuronal changes were less prominent, whereas 10 μM and 1 μM DomA did not produce resolvable histopathological changes. | Qiu and Currás-Collazo, 2006 | | | |
DomA | Adult male rats | 2 mg/kg | i.p. | Euthanized after 3 or 7 days | | DA treatment for 3 d showed that the silver stain that was used to assess neurodegeneration clearly distinguished treated from control animals , the same was true for longer exposure time (7 d). | Scallet et al., 2005, Appel et al., 1997 | | | |
DomA | Male Wistar rats | 0.75 mg/kg | i.v. | Euthanized after 5 days or 3 months | | Histopathological analysis revealed a large number of darkly stained shrunken neurons in the hippocampus However, complete absence of hippocampal neurons was observed in CA1 and CA3 regions in DA treated animals at 3 months after DomA administration. | Ananth et al., 2003 | | | |
DomA | 2-3 week old rat hippocampal slice cultures, derived from 7 day old rat pups | 0.1-100 µM | | 72 h | | DomA induced neurodegeneration in the fascia dentata (FD), CA3 and CA1 hippocampal subfields. The CA1 region appeared to be most sensitive to DomA, with an EC50 value of 6 µM DomA, estimated from the PI-uptake at 72 h . | Jakobsen et al., 2002 | | | |
DomA | Cynomolgus monkeys | 0.25 to 4.0 mg/kg | i.v. | Euthanized after 1 week | | Silver staining of brain sections revealed that doses in the range of 0.5-1.0 mg/kg produce a small area of silver grains restricted to axons of the hippocampal CA2 stratum lucidum, whereas higher concentrations revealed degenerating axons and cell bodies. After a week, silver staining demonstrated degenerating axons and cell bodies that was mild and restricted to CA2 stratum lucidum at the lower doses (0.5 to 1.0 DomA mg/kg). Doses of more than 1.0 mg/kg caused widespread damage to pyramidal neurons and axon terminals of CA4, CA3, CA2, CA1, and subiculum subfields of the hippocampus. | Slikker et al., 1998, Truelove et al., 1997 | | | |
Gap of knowledge: there are no studies showing that glufosinate (GLF)-induced cell death leads to neurodegeneration.
Evidence applicable to acetylcholinesterase inhibition:
Experiments using the nerve agent soman, an acetylcholinesterase inhibitor, showed major changes in various areas of the brain including the cerebral cortex, piriform cortex, amygdala, hippocampus, thalamus and striatum from neuronal lesions (Acon-Chen et al., 2016).

Uncertainties and inconsistencies:
There are various methods to categorize neurodegeneration from cell death, and there are “different clinical pictures” depending on the area or areas of the brain affected (Przedborski et al., 2003).
Domoic acid considerations:
Zebrafish were exposed for 36-weeks to DomA and showed no excitotoxic neuronal death and no histopathological lesions in glutamate-rich brain areas (Hiolski et al., 2014).
Administration of DomA (9.0 mg DomA kg(-1) bw, i.p.) to seabream (Sparus aurata) lead to measurement of 0.61, 0.96, and 0.36 mg DomA kg(-1) of brain tissue at 1, 2 and 4 hours. At this dose but also at lower concentrations (0.45 and 0.9 mg DomA kg(-1) bw) no major permanent brain damage was detected (Nogueira et al., 2010). Leopard sharks possess the molecular target for DomA but it has been shown to be resistant to doses of DomA that can cause neurotoxicity to other vertebrates, suggesting the presence of some protective mechanism (Schaffer et al., 2006).
All these reports suggest species specific susceptibility to DomA toxicity.

Quantitative understanding:
Is it known how much change in the first event is needed to impact the second? Are there known modulators of the response-response relationships? Are there models or extrapolation approaches that help describe those relationships?
The experiments describing semi quantitative effects for this KERs are described in the table above.

Taxonomic applicability:
Neurodegeneration from cell death is widely accepted, neurodegenerative models have used various species including mice and zebrafish for different neurodegenerative diseases (Dawson et al., 2018)
Information Specific to DomA
There is an overall agreement regarding the histopathology of the brain lesions related to acute DomA neurotoxicity across certain species. Data derived from humans, rodents, non-human primates and sea lions suggest that common neurodegeneration features in selected brain areas are found despite the fact that study design, estimated exposure, processing of samples and history of event may differ (Pulido, 2008).
Furthermore, the distribution of brain damage by DomA has also been established by magnetic resonance imaging microscopy (MRM) for both human and rat, demonstrating similar distribution as that described by histopathological studies (Pulido, 2008).
It is important to notice that human sensitivity to DomA exposure is well documented in the published literature and seems to be much higher than in other species (Lefebvre and Robertson 210; Barlow et al., 2004). In 1987 in Canada, more than 200 people became acutely ill after ingesting mussels contaminated with DomA. The outbreak resulted in 20 hospitalizations and four deaths. Clinical effects observed included gastrointestinal symptoms and neurotoxic effects such as hallucinations, memory loss and coma. For this reason, the condition was termed amnesic shellfish poisoning (Barlow et al., 2004). The neurotoxic properties of DomA result in neuronal degeneration and necrosis in specific regions of the hippocampus (Teitelbaum et al., 1990).

References:
Acon-Chen, C., Koenig, J. A., Smith, G. R., Truitt, A. R., Thomas, T. P. & Shih, T. M. 2016. Evaluation of acetylcholine, seizure activity and neuropathology following high-dose nerve agent exposure and delayed neuroprotective treatment drugs in freely moving rats. Toxicology Mechanisms and Methods, 26, 378-388. DOI: 10.1080/15376516.2016.1197992.Ananth C, Thameem DS, Gopalakrishnakone P, Kaur C., Domoic acid-induced neuronal damage in the rat hippocampus: changes in apoptosis related genes (bcl-2, bax, caspase-3) and microglial response. J Neurosci Res., 2001, 66: 177-190.
Ananth C, Gopalakrishnakone P, Kaur C., Induction of inducible nitric oxide synthase expression in activated microglia following domoic acid (DA)-induced neurotoxicity in the rat hippocampus. Neurosci Lett., 2003, 338: 49-52.
Antequera D, Bolos M, Spuch C, Pascual C, Ferrer I, Fernandez-Bachiller MI, Rodríguez-Franco MI, Carro E., Effects of a tacrine-8-hydroxyquinoline hybrid (IQM-622) on Aβ accumulation and cell death: involvement in hippocampal neuronal loss in Alzheimer's disease. Neurobiol Dis., 2012, 46: 682-691.
Appel NM, Rapoport SI, O'Callaghan JP., Sequelae of parenteral domoic acid administration in rats: comparison of effects on different anatomical markers in brain. Synapse, 1997, 25: 350-358.
Barlow Jeffery B, T, Moizer K, Paul S, and Boyle C., Amnesic shellfish poison. Food Chem Toxicol., 42: 545-557.
Cendes F, Andermann F, Carpenter S, Zatorre RJ, Cashman NR., Temporal lobe epilepsy caused by domoic acid intoxication: evidence for glutamate receptor-mediated excitotoxicity in humans. Ann Neurol., 1995, 37: 123-6.
Colman JR, Nowocin KJ, Switzer RC, Trusk TC, Ramsdell JS., Mapping and reconstruction of domoic acid-induced neurodegeneration in the mouse brain. Neurotoxicol Teratol., 2005, 27: 753-767.
Dawson, T. M., Golde, T. E. & Lagier-Tourenne, C. 2018. Animal models of neurodegenerative diseases. Nature Neuroscience, 21, 1370-1379. DOI: 10.1038/s41593-018-0236-8.
Hiolski EM, Kendrick PS, Frame ER, Myers MS, Bammler TK, Beyer RP, Farin FM, Wilkerson HW, Smith DR, Marcinek DJ, Lefebvre KA., Chronic low-level domoic acid exposure alters gene transcription and impairs mitochondrial function in the CNS. Aquat Toxicol., 2014, 155: 151-159.
Jakobsen B, Tasker A, Zimmer J., Domoic acid neurotoxicity in hippocampal slice cultures. Amino Acids, 2002, 23: 37-44.
Lefebvre Kathi A. and Robertson Alison, Domoic acid and human exposure risks: A review, Toxicon, 2010, 56: 218–230.
Lu J, Wu DM, Zheng YL, Hu B, Cheng W, Zhang ZF., Purple sweet potato color attenuates domoic acid-induced cognitive deficits by promoting estrogen receptor-α-mediated mitochondrial biogenesis signaling in mice. Free Radic Biol Med., 2012, 52: 646-659.
Nogueira I, Lobo-da-Cunha A, Afonso A, Rivera S, Azevedo J, Monteiro R, Cervantes R, Gago-Martinez A, Vasconcelos V., Toxic effects of domoic acid in the seabream Sparus aurata. Mar Drugs, 2010, 8: 2721-2732.
Przedborski S, Vila M, Jackson-Lewis V., Neurodegeneration: What is it and where are we? J Clin Invest., 2003, 111: 3-10.
Pulido OM., Domoic acid toxicologic pathology: a review. Mar Drugs, 2008, 6: 180-219.
Qiu S, Currás-Collazo MC., Histopathological and molecular changes produced by hippocampal microinjection of domoic acid. Neurotoxicol Teratol., 2006, 28: 354-362.
Scallet AC, Schmued LC., Johannessen JN. Neurohistochemical biomarkers of the marine neurotoxicant, domoic acid. Neurotoxicol Teratol., 2005, 27: 745-752.
Schaffer P, Reeves C, Casper DR, Davis CR., Absence of neurotoxic effects in leopard sharks, Triakis semifasciata, following domoic acid exposure. Toxicon., 2006, 47: 747-752.
Slikker W Jr, Scallet AC, Gaylor DW., Biologically-based dose-response model for neurotoxicity risk assessment. Toxicol Lett., 1998, 102-103: 429-433.
Teitelbaum JS, Zatorre RJ, Carpenter S, Gendron D, Evans AC, Gjedde A, and Cashman NR., Neurologic sequelae of domoic acid intoxication due to the ingestion of contaminated mussels. N Engl J Med., 1990, 322: 1781-1787.
Tiedeken JA, Muha N, Ramsdell JS., A cupric silver histochemical analysis of domoic acid damage to olfactory pathways following status epilepticus in a rat model for chronic recurrent spontaneous seizures and aggressive behavior. Toxicol Pathol., 2013a, 41: 454-69.
Tiedeken JA, Ramsdell JS., Persistent neurological damage associated with spontaneous recurrent seizures and atypical aggressive behavior of domoic acid epileptic disease. Toxicol Sci., 2013b, 133: 133-43.
Truelove J, Mueller R, Pulido O, Martin L, Fernie S, Iverson F., 30-day oral toxicity study of domoic acid in cynomolgus monkeys: lack of overt toxicity at doses approaching the acute toxic dose. Nat Toxins., 1997, 5: 111-114.
Tryphonas L, Truelove J, Nera E, Iverson F., Acute neurotoxicity of domoic acid in the rat. Toxicol Pathol., 1990, 18: 1-9.